Reaction: Diacylglycerol(plasmodium,C18:1,C18:0) [side 1] = Diacylglycerol(plasmodium,C18:1,C18:0) [side 2]
Mass and charge balanced. Transport between compartments.
Compounds:
- Diacylglycerol(plasmodium,C18:1,C18:0) (MNXM1092774; biggM:dag_pf_18_1_18_0)

The same reaction in each source database:
- BiGG: Diacylglycerol(plasmodium,C18:1,C18:0) [Golgi] = Diacylglycerol(plasmodium,C18:1,C18:0) [cytosol]

Names: Dagpf181180tg

Source identifiers: BiGG dag_pf_18_1_18_0tg
MetaNetX MNXR163312
